2-oxo-3-(5-oxofuran-2-ylidene)propanoate lactonase
KEGG ortholog K20759
Symbol: naaC
EC: 3.1.1.91

Functional classification
- KEGG Orthology (KO) > Not Included in Pathway or Brite > Unclassified: metabolism > Enzymes with EC numbers
- Enzymes > 3. Hydrolases > 3.1  Acting on ester bonds > 3.1.1  Carboxylic-ester hydrolases > 3.1.1.91  2-oxo-3-(5-oxofuran-2-ylidene)propanoate lactonase

References
- Qu Y and Spain JC. Molecular and biochemical characterization of the 5-nitroanthranilic acid degradation pathway in Bradyrhizobium sp. strain JS329. J Bacteriol 193:3057-63 (2011) doi:10.1128/JB.01188-10
